Pathway figure: EV biogenesis via distinct cellular pathways
Paper: Tumor-derived extracellular vesicles: Bridging communication and next-generation theranostics. Jace Chen, et al. Biomed Pharmacother. 2025 Dec;193(NA). PMC13050563, F1
Automatic matches of the figure's words to Homo sapiens gene names (unchecked): CD9, CD63, STAT3

Caption: Mechanisms of EV biogenesis via distinct cellular pathways. EV biogenesis occurs, through ESCRT-independent and ESCRT-dependent pathways, in healthy cells and in tumor cells; however, what differs is the quality, and quantity of output for healthy cells and tumor cells. For example, ILVs of the multivesicular bodies in healthy cells consist mainly of homeostasis microRNAs (i.e. let-7, miR-16, miR-24), markers CD9 and CD63, that mediate tissue homeostasis and regulate immune cells. Alternatively, tumor cells enrich EVs with oncogenic cargo (i.e. miR-21, miR-155, miR-210) and signaling proteins (e.g. phospho-STAT3 and β-catenin), that promote tumor development and cellular communication between tumor cells in the tumor microenvironment [69]. Tumor cells appear to excrete many orders of magnitude greater for EVs than healthy cells ones, mainly from apoptotic bodies, along with greater pro-tumorigenic signals. The dysregulation of EV-cargo and production demonstrates how TD-EVs have a significant role in reshaping the extracellular landscape for malignancy [70]
